HOXB6: innate immunity interactions
Curated in InnateDB. Organism: Homo sapiens.

HOXB6 interacts with Crebbp (physical association). anti tag coimmunoprecipitation, epithelial cell, embryonic kidney cell line, PMID 11585930
HOXB6 physically interacts with Crebbp (physical interaction). pull down, PMID 11585930